cathepsin S (EC 3.4.22.27): catalytic mechanism

Cathepsin S is a cysteine proteinase of the papain superfamily and is involved in generation of a major histocompatability complex class II restricted T-cell response by antigen-presenting cells. Expression is almost exclusively restricted to cells of lymphoid origin. This enzyme is therefore important for study in reference to immune-related disorders.
Reference protein: Cathepsin S, CTSS (P25774) of Homo sapiens (Human)
Reaction: water (CHEBI:15377) + dipeptide (CHEBI:46761) => 2 L-alpha-amino acid (CHEBI:15705)

Mechanism proposal 1 (rating 3 of 3): Cathepsin S is a cysteine protease. The resting state contains a thioloate-imidazolium pair (Cys 25 and His 164) that is stabilised by Asn 184. Cys 25 attacks the peptide carbonyl nucleophilically, having been activated by deprotonation by His 164 which is in turn activated to act as a base by Asn 184, to form an acyl enzyme intermediate, with His 164 protonating the departing amine. Negative charge that accumulates on the substrate carbonyl oxygen during the reaction is stabilised by an 'oxyanion-hole' involving the side chain of Gln 19 and the backbone NH of Cys 25. The thioester intermediate is then hydrolysed by a water molecule that is deprotonated by His 164 acting as a general base.
Step 1. His164 deprotonates Cys25, activating it so that it can nucleophilically attack the carbon of the scissille bond which produces the oxyanion intermediate.
Step 2. The oxyanion initiates an elimantion resulting in the cleavage of the scissille bond. The amino group of the N-terminal product then accepts a proton from His164 which prevents reformation of the peptide bond.
Step 3. His164 abstracts a proton from water resulting in the activation of it so that it can go on to attack the carbon of the thioester bond in a nucleophilic addition.
Step 4. The oxyanion initiates another elimination resulting in the cleavage of the thioester bond. The released Cys25 can now accept a proton from His164 resulting in the regeneration of the native state of the enzyme.
Chemical components: bimolecular nucleophilic addition, overall product formed, native state of enzyme regenerated, unimolecular elimination by the conjugate base, intermediate collapse, overall reactant used, intermediate formation, proton transfer
References: (PMID:11856830); (PMID:12641451); (PMID:17075137)

Catalytic residues:
- His278 (His164 in PDB 1glo chain A, CATH 3.90.70.10): proton acceptor, proton donor
- Gln133 (Gln19 in PDB 1glo chain A, CATH 3.90.70.10): electrostatic stabiliser
- Asn298 (Asn184 in PDB 1glo chain A, CATH 3.90.70.10): electrostatic stabiliser
- Cys139 (Ser25 in PDB 1glo chain A, CATH 3.90.70.10): nucleofuge, nucleophile, proton acceptor, proton donor
- Cys139 (Ser25 in PDB 1glo chain A, CATH 3.90.70.10), main-N: electrostatic stabiliser
